# DVU0744 regulon

Organism: Desulfovibrio desulfuricans G20
Source: RegPrecise 3
Regulator type: Transcription factor
Size: 1 genes in 1 operons
Method: comparative genomics reconstruction; positions are relative to the first gene's start codon

Regulated operons:
Operon Dde_2949
  Sites: CGTCACA at -439 (score 3.4); TGTTACA at -432 (score 4.2); TGTAACA at -405 (score 4.2); TGTGACA at -398 (score 3.9)
  Dde_2949: DNA-binding protein, putative

Regulator family: Fis
Regulator locus tag: Dde_2825
Regulog: DVU0744 - Desulfovibrionales
